MNXR162801: reaction in the MetaNetX namespace

Reaction: hydrogen sulfide + NADP(+) + H2O = sulfite + NADPH
Not balanced or not checked.

The same reaction in each source database:
- BiGG SULRR2: H2O H2O + Hydrogen sulfide + Nicotinamide adenine dinucleotide phosphate = H+ + Nicotinamide adenine dinucleotide phosphate - reduced + Sulfite
